1,2-diisopentadecanoyl-sn-glycerol 3-phosphate (cpd15680) in ModelSEED biochemistry

formula C33H64O8P, charge -1, mass 619.0

Formed in:
- fa3coa + 1-isopentadecanoyl-sn-glycerol 3-phosphate <=> CoA + H+ + 1,2-diisopentadecanoyl-sn-glycerol 3-phosphate (rxn10217, EC 2.3.1.51)
- ATP + 1,2-Diisopentadecanoyl-sn-glycerol <=> ADP + 1,2-diisopentadecanoyl-sn-glycerol 3-phosphate (rxn10256, EC 2.7.1.107)
Consumed in:
- CTP + 1,2-diisopentadecanoyl-sn-glycerol 3-phosphate <=> PPi + CDP-1,2-diisopentadecanoylglycerol (rxn10223, EC 2.7.7.41)
- H2O + 1,2-diisopentadecanoyl-sn-glycerol 3-phosphate <=> Phosphate + H+ + 1,2-Diisopentadecanoyl-sn-glycerol (rxn10241, EC 3.1.3.4)